Hepatocellular proliferation and apoptosis regulation enabled by ahctf1 Drer
Organism: Danio rerio
Type: Gene Ontology causal activity model
Gene products: ahctf1

Activities:
1. activity of ahctf1 [mutant phenotype: PMID 36648336]
   is causally upstream of or within hepatocyte proliferation [mutant phenotype: PMID 36648336]
2. activity of ahctf1 [mutant phenotype: PMID 36648336]
   is causally upstream of or within regulation of hepatocyte apoptotic process [mutant phenotype: PMID 36648336]